RFC3
Organism: Homo sapiens

Complexes listed under this subunit:
CTF18-CTF8-DCC1-RFC3 complex: CHTF8, RFC3, CHTF18, DSCC1 [CORUM, Compleat; PMID 12766176]